3-dehydroquinate synthase (gene AROB, UniProt B4RG33, HMDBP12895); also called DHQS

Organism: Phenylobacterium zucineum HLK1
EC: 4.2.3.4
Specific function: Catalyzes the conversion of 3-deoxy-D-arabino-heptulosonate 7-phosphate (DAHP) to dehydroquinate (DHQ).
Domains: DHQ_synthase (PF01761)

Pathways
Biosynthesis of amino acids (map01230); Biosynthesis of secondary metabolites (map01110); chorismate biosynthesis; Phenylalanine, tyrosine and tryptophan biosynthesis (map00400)

Associated metabolites
D-Erythrose

Gene Ontology
Biological process: cellular amino acid biosynthetic process; aromatic amino acid family biosynthetic process; chorismate biosynthetic process
Cellular component: cytoplasm
Molecular function: nucleotide binding; metal ion binding; 3-dehydroquinate synthase activity

References
PMID 18700039